ERBB2-EGFR signaling pathway 2 (Mouse)
Organism: Mus musculus
Type: Gene Ontology causal activity model
Sourced from: gomodel:R-HSA-1227986
Gene products: Egfr, Erbb2, Ereg

Steps, upstream to downstream:
1. metallopeptidase activity
   occurs in: plasma membrane
   part of: signaling receptor ligand precursor processing
   is causally upstream of, positive effect (+) step 2 (Ereg receptor ligand activity)

2. receptor ligand activity, enabled by Ereg [sequence orthology: PMID 9556621]
   input: Egfr [PMID 9556621]
   occurs in: extracellular region [PMID 9556621]
   part of: ERBB2-EGFR signaling pathway [PMID 9556621]
   directly positively regulates (+) step 3 (Egfr transmembrane receptor protein tyrosine kinase activity) [sequence orthology: PMID 9556621]

3. transmembrane receptor protein tyrosine kinase activity, enabled by Egfr [direct assay: PMID 9556621]
   occurs in: plasma membrane [PMID 9556621]
   part of: ERBB2-EGFR signaling pathway [PMID 9556621]
   directly positively regulates (+) step 4 (Erbb2 protein tyrosine kinase activity) [sequence orthology: PMID 9556621]

4. protein tyrosine kinase activity, enabled by Erbb2 [direct assay: PMID 9556621]
   occurs in: plasma membrane [PMID 9556621]
   part of: ERBB2-EGFR signaling pathway [PMID 9556621]